Influenza Infection (SBML model, repository COVID-19-Causal-Reasoning/InfluenzaSBMLdemo) (part 1 of 4)

For centuries influenza epidemics have plagued man; with influenza probably being the disease described by Hippocrates in 412 BC. Today it remains a major cause of morbidity and mortality worldwide with large segments of the human population affected every year. Many animal species can be infected by influenza viruses, often with catastrophic consequences. An influenza pandemic is a continuing global level threat. The 1918 influenza pandemic is a modern example of how devastating such an event could be with an estimated 50 million deaths worldwide. Influenza viruses belong to the family of Orthomyxoviridae; viruses with segmented RNA genomes that are negative sense and single-stranded (Baltimore 1971). Influenza virus strains are named according to their type (A, B, or C), the species from which the virus was isolated (omitted if human), location of isolate, the number of the isolate, the year of isolation, and in the case of influenza A viruses, the hemagglutinin (H) and neuraminidase (N) subtype. For example, the virus of H5N1 subtype isolated from chickens in Hong Kong in 1997 is: influenza A/chicken/Hong Kong/220/97(H5N1) virus. Currently 16 different hemagglutinin (H1 to H16) subtypes and 9 different neuraminidase (N1 to N9) subtypes are known for influenza A viruses. Most human disease is due to influenza viruses of the A type. The events of influenza infection have been annotated in Reactome primarily use protein and genome references to the Influenza A virus A/Puerto Rico/8/1934 H1N1 strain. The influenza virus particle initially associates with a human host cell by binding to sialic acid receptors on the host cell surface. Sialic acids are found on many vertebrate cells and numerous viruses make use of this ubiquitous receptor. The bound virus is endocytosed by one of four distinct mechanisms. Once endocytosed the low endosomal pH sets in motion a number of steps that lead to viral membrane fusion mediated by the viral hemagglutinin (HA) protein, and the eventual release of the uncoated viral ribonucleoprotein complex into the cytosol of the host cell. The ribonucleoprotein complex is transported through the nuclear pore into the nucleus. Once in the nucleus, the incoming negative-sense viral RNA (vRNA) is transcribed into messenger RNA (mRNA) by a primer-dependent mechanism. Replication occurs via a two step process. A full-length complementary RNA (cRNA), a positive-sense copy of the vRNA, is first made and this in turn is used as a template to produce more vRNA. The viral proteins are expressed and processed and eventually assemble with vRNAs at what will become the budding sites on the host cell membrane. The viral protein and ribonucleoprotein complexes are assembled into complete viral particles and bud from the host cell, enveloped in the host cell's membrane. Infection of a human host cell with influenza virus triggers an array of defensive host processes. This coevolution has driven the development of host processes that interfere with viral replication, notably the production of type I interferon. At the some time the virus counters these responses with the viral NS1 protein playing a central role in the viral response to the host cells defense.

Compartments: nucleoplasm ; cytosol ; nuclear envelope ; plasma membrane ; endosome lumen ; endocytic vesicle membrane ; extracellular region ; endoplasmic reticulum membrane ; mitochondrial inner membrane ; mitochondrial intermembrane space ; endoplasmic reticulum lumen ; Golgi membrane 

Species
- vRNA (Genomic):NP Complex [nucleoplasm] [nucleoplasm]: symbol species_193302. Derived from a Reactome Complex. Here is Reactomes nested structure for this complex: (24xP03466, AF389118, AF389122, AF389120, AF389117, AF389119, AF389115, AF389116, AF389121). Reactome uses a nested structure for complexes, which cannot be fully represented in SBML Level 3 Version 1 core
- PB1 [nucleoplasm] [nucleoplasm]: symbol species_188843. Derived from a Reactome EntityWithAccessionedSequence. This is a protein
- PB2 [nucleoplasm] [nucleoplasm]: symbol species_188857. Derived from a Reactome EntityWithAccessionedSequence. This is a protein
- PA [nucleoplasm] [nucleoplasm]: symbol species_188877. Derived from a Reactome EntityWithAccessionedSequence. This is a protein
- vRNP destined for Export [nucleoplasm] [nucleoplasm]: symbol species_192922. Derived from a Reactome Complex. Here is Reactomes nested structure for this complex: (24xP03466, AF389118, AF389122, AF389120, AF389117, AF389119, AF389115, AF389116, AF389121, 8xP03431, 8xP03428, 8xP03433). Reactome uses a nested structure for complexes, which cannot be fully represented in SBML Level 3 Version 1 core
- NP [nucleoplasm] [nucleoplasm]: symbol species_188832. Derived from a Reactome EntityWithAccessionedSequence. This is a protein
- M1 [nucleoplasm] [nucleoplasm]: symbol species_186959. Derived from a Reactome EntityWithAccessionedSequence. This is a protein
- vRNP:M1 for Export [nucleoplasm] [nucleoplasm]: symbol species_192906. Derived from a Reactome Complex. Here is Reactomes nested structure for this complex: (24xP03466, AF389118, AF389122, AF389120, AF389117, AF389119, AF389115, AF389116, AF389121, 8xP03431, 8xP03428, 8xP03433, 8xP03485). Reactome uses a nested structure for complexes, which cannot be fully represented in SBML Level 3 Version 1 core
- HSPA1A [nucleoplasm] [nucleoplasm]: symbol species_6792605. Derived from a Reactome EntityWithAccessionedSequence. This is a protein
- NEP/NS2 [nucleoplasm] [nucleoplasm]: symbol species_169474. Derived from a Reactome EntityWithAccessionedSequence. This is a protein
- vRNP:M1:NEP [nucleoplasm] [nucleoplasm]: symbol species_192767. Derived from a Reactome Complex. Here is Reactomes nested structure for this complex: (8xP03508, 24xP03466, AF389118, AF389122, AF389120, AF389117, AF389119, AF389115, AF389116, AF389121, 8xP03431, 8xP03428, 8xP03433, 8xP03485). Reactome uses a nested structure for complexes, which cannot be fully represented in SBML Level 3 Version 1 core
- RAN:GTP [nucleoplasm] [nucleoplasm]: symbol species_180738. Derived from a Reactome Complex. Here is Reactomes nested structure for this complex: (15996, P62826). Reactome uses a nested structure for complexes, which cannot be fully represented in SBML Level 3 Version 1 core
- vRNP Export Complex [nucleoplasm] [nucleoplasm]: symbol species_192667. Derived from a Reactome Complex. Here is Reactomes nested structure for this complex: (O14980, 8xP03508, 24xP03466, AF389118, AF389122, AF389120, AF389117, AF389119, AF389115, AF389116, AF389121, 8xP03431, 8xP03428, 8xP03433, 8xP03485). Reactome uses a nested structure for complexes, which cannot be fully represented in SBML Level 3 Version 1 core
- Crm1:Ran GTPase:GDP [cytosol] [cytosol]: symbol species_165538. Derived from a Reactome Complex. Here is Reactomes nested structure for this complex: (O14980, P62826, 17552). Reactome uses a nested structure for complexes, which cannot be fully represented in SBML Level 3 Version 1 core
- vRNP:M1:NEP:NP [cytosol] [cytosol]: symbol species_192768. Derived from a Reactome Complex. Here is Reactomes nested structure for this complex: (24xP03466, 8xP03485, AF389119, AF389115, AF389122, AF389118, AF389117, AF389120, AF389116, AF389121, 8xP03431, 8xP03428, 8xP03433, 8xP03508). Reactome uses a nested structure for complexes, which cannot be fully represented in SBML Level 3 Version 1 core
- Pi [cytosol] [cytosol]: symbol species_29372. Derived from a Reactome SimpleEntity. This is a small compound
- Nuclear Pore Complex (NPC) [nuclear envelope] [nuclear envelope]: symbol species_157689. Derived from a Reactome Complex. Here is Reactomes nested structure for this complex: (32xP52948-5, 32xQ96EE3-1, 32xP57740, 32xQ8NFH3, 32xQ12769, 32xQ8NFH4, 32xQ9BW27, 32xQ8WUM0, 32xP55735, 16xP12270, 8xP49790, 32xQ99567, 16xQ5SRE5, 8xP35658, 32xQ9BTX1, 16xQ8TEM1, 16xQ96HA1, 16xA8CG34, 32xQ8NFH5, 32xQ8N1F7, 32xO75694, 32xQ92621, 16xQ96EE3-2, 48xP78406, 8xP52948-4, 32xP37198, 32xQ9BVL2-1, 32xQ7Z3B4, 32xQ9UKX7, 8xQ9NRG9, 8xP49792, 16xO15504). Reactome uses a nested structure for complexes, which cannot be fully represented in SBML Level 3 Version 1 core
- XPO1 [nucleoplasm] [nucleoplasm]: symbol species_165529. Derived from a Reactome EntityWithAccessionedSequence. This is a protein
- Sialic Acid Bound Influenza A Viral Particle [plasma membrane] [plasma membrane]: symbol species_188954. Derived from a Reactome Complex. Here is Reactomes nested structure for this complex: (1000xP03466, AF389122, 45xP03428, AF389116, 45xP03433, AF389117, AF389115, AF389119, 45xP03431, AF389118, AF389121, AF389120, 3000xP03485, 165xP03508, 400xP03468, 1500xP03452, 240xP06821, 26667). Reactome uses a nested structure for complexes, which cannot be fully represented in SBML Level 3 Version 1 core
- Influenza A Viral Particle [endosome lumen] [endosome lumen]: symbol species_189171. Derived from a Reactome Complex. Here is Reactomes nested structure for this complex: (3000xP03485, 240xP06821, 400xP03468, 1500xP03452, 165xP03508, 45xP03431, AF389115, AF389116, 45xP03428, 1000xP03466, AF389117, AF389118, 45xP03433, AF389119, AF389121, AF389122, AF389120). Reactome uses a nested structure for complexes, which cannot be fully represented in SBML Level 3 Version 1 core
- SA [endocytic vesicle membrane] [endocytic vesicle membrane]: symbol species_189161. Derived from a Reactome SimpleEntity. This is a small compound
- Clathrin [plasma membrane] [plasma membrane]: symbol species_177482. Derived from a Reactome Complex. Here is Reactomes nested structure for this complex: (3xQ00610, 3xP09496). Reactome uses a nested structure for complexes, which cannot be fully represented in SBML Level 3 Version 1 core
- Cleaved HA Influenza A Viral Particle [extracellular region] [extracellular region]: symbol species_169239. Derived from a Reactome Complex. Here is Reactomes nested structure for this complex: (1000xP03466, AF389122, 45xP03428, AF389116, 45xP03433, AF389117, AF389115, AF389119, 45xP03431, AF389118, AF389121, AF389120, 3000xP03485, 165xP03508, 400xP03468, 1500xP03452, 240xP06821). Reactome uses a nested structure for complexes, which cannot be fully represented in SBML Level 3 Version 1 core
- SA [plasma membrane] [plasma membrane]: symbol species_188957. Derived from a Reactome SimpleEntity. This is a small compound
- 80S ribosome [cytosol] [cytosol]: symbol species_72500. Derived from a Reactome Complex. Here is Reactomes nested structure for this complex: (P47914, P46779, P46776, P61353, P39023, P83731, P27635, P62750, P62829, P46778, P84098, P35268, Q02543, Q07020, P18621, P61313, P50914, P40429, P61254, P26373, P30050, P62913, P62906, P83881, P05387, P05386, P05388, P62891, M11167, J01866, V00589, P32969, P62917, P62424, P18124, Q02878, P46777, P62945, P62987, P36578, P63173, P61513, P61927, Q9Y3U8, P18077, P42766, P49207, P62910, P62899, P62888, P62081, P62753, P46782, P61247, P62861, P23396, P62273, P62857, P62979, P62701, P22090, P62854, P62851, P62847, P
- PB1 mRNA [cytosol] [cytosol]: symbol species_192983. Derived from a Reactome EntityWithAccessionedSequence. This is a protein
- Aminoacyl-tRNA [cytosol] [cytosol]: symbol species_37001. Derived from a Reactome DefinedSet. This is a list of alternative entities, any of which can perform the given function
- PB1-F2 [cytosol] [cytosol]: symbol species_169216. Derived from a Reactome EntityWithAccessionedSequence. This is a protein
- viral mRNA [cytosol] [cytosol]: symbol species_192803. Derived from a Reactome DefinedSet. This is a list of alternative entities, any of which can perform the given function
- Viral Proteins [endoplasmic reticulum membrane] [endoplasmic reticulum membrane]: symbol species_192631. Derived from a Reactome Complex. Here is Reactomes nested structure for this complex: (P03428, P03466, P03485, P06821, P03431, P03496, P03433, P03508). Reactome uses a nested structure for complexes, which cannot be fully represented in SBML Level 3 Version 1 core
- Viral Proteins [endoplasmic reticulum membrane] [endoplasmic reticulum membrane]: symbol species_2168084. Derived from a Reactome Complex. Here is Reactomes nested structure for this complex: (P03452, P03468). Reactome uses a nested structure for complexes, which cannot be fully represented in SBML Level 3 Version 1 core
- GRSF1 [cytosol] [cytosol]: symbol species_192689. Derived from a Reactome EntityWithAccessionedSequence. This is a protein
- DNAJC3 [cytosol] [cytosol]: symbol species_448199. Derived from a Reactome EntityWithAccessionedSequence. This is a protein
- NS1 [cytosol] [cytosol]: symbol species_169118. Derived from a Reactome EntityWithAccessionedSequence. This is a protein
- viral mRNA [nucleoplasm] [nucleoplasm]: symbol species_192988. Derived from a Reactome DefinedSet. This is a list of alternative entities, any of which can perform the given function
- Viral Polymerase [nucleoplasm] [nucleoplasm]: symbol species_192720. Derived from a Reactome Complex. Here is Reactomes nested structure for this complex: (P03431, P03428, P03433). Reactome uses a nested structure for complexes, which cannot be fully represented in SBML Level 3 Version 1 core Heterotrimeric influenza viral polymerase complex consisting of PB1, PB2, and PA; although capable of being imported into the nucleus independently, the three subunits of the influenza polymerase assemble in the nucleus to form a mature ternary polymerase complex that binds viral vRNA or cRNA (reviewed in Buolo et al., 2006).
- Mature intronless transcript derived mRNA [nucleoplasm] [nucleoplasm]: symbol species_158444. Derived from a Reactome OtherEntity. Entities that we are unable or unwilling to describe in chemical detail and cannot be put in any other class. Can be used to represent complex structures in the cell that take part in a reaction but which we cannot or do not want to define molecularly, e.g. cell membrane, Holliday structure A mature mRNA that has been 3' cleaved, subsequently polyadenylated, and a m7G 5' cap. This product was derived from an intronless transcript.
- vRNA Transcription Complex [nucleoplasm] [nucleoplasm]: symbol species_192703. Derived from a Reactome Complex. Here is Reactomes nested structure for this complex: (P03431, P03428, P03433, 24xP03466, AF389118, AF389122, AF389120, AF389117, AF389119, AF389115, AF389116, AF389121). Reactome uses a nested structure for complexes, which cannot be fully represented in SBML Level 3 Version 1 core The 5' and 3' ends of the vRNA bound to the PB1 subunit of the viral RNA polymerase; PB2 bound to the methylated cap on a host pre-mRNA amino acids (Cianci, 1995; Brownlee, 2002; Honda, 1999).
- RNA Polymerase II (phosphorylated):TFIIF:capped pre-mRNA [nucleoplasm] [nucleoplasm]: symbol species_113405. Derived from a Reactome Complex. Here is Reactomes nested structure for this complex: (P30876, P19388, P53803, P19387, P62875, P52434, P61218, O15514, P36954, P52435, P24928, P62487, P35269, P13984). Reactome uses a nested structure for complexes, which cannot be fully represented in SBML Level 3 Version 1 core
- Initiated vRNA Transcription Complex [nucleoplasm] [nucleoplasm]: symbol species_192756. Derived from a Reactome Complex. Here is Reactomes nested structure for this complex: (P03431, P03428, P03433, 17825, 24xP03466, AF389118, AF389122, AF389120, AF389117, AF389119, AF389115, AF389116, AF389121). Reactome uses a nested structure for complexes, which cannot be fully represented in SBML Level 3 Version 1 core Viral RNA bound by polymerase PB1-PB2-PA subunits, primed by a 5' end cap cleaved from a host mRNA, and the second ribonucleotide (a G) complementary to a the vRNA second position (a C, Beaton, 1981; Krug, 1981; Li, 2001).
- Mature intronless transcript derived mRNA with m7G cap removed [nucleoplasm] [nucleoplasm]: symbol species_193039. Derived from a Reactome OtherEntity. Entities that we are unable or unwilling to describe in chemical detail and cannot be put in any other class. Can be used to represent complex structures in the cell that take part in a reaction but which we cannot or do not want to define molecularly, e.g. cell membrane, Holliday structure A mature mRNA that has been 3' cleaved, subsequently polyadenylated, and a m7G 5' cap. The m7G has been removed or snatched. This product was derived from an intronless transcript.
- NTP [nucleoplasm] [nucleoplasm]: symbol species_30595. Derived from a Reactome DefinedSet. This is a list of alternative entities, any of which can perform the given function
- NS1 mRNA [nucleoplasm] [nucleoplasm]: symbol species_192982. Derived from a Reactome EntityWithAccessionedSequence. This is a protein
- M1 mRNA [nucleoplasm] [nucleoplasm]: symbol species_192990. Derived from a Reactome EntityWithAccessionedSequence. This is a protein
- M2 mRNA [nucleoplasm] [nucleoplasm]: symbol species_192994. Derived from a Reactome EntityWithAccessionedSequence. This is a protein
- NS2 mRNA [nucleoplasm] [nucleoplasm]: symbol species_192966. Derived from a Reactome EntityWithAccessionedSequence. This is a protein
- M2 mRNA [cytosol] [cytosol]: symbol species_192914. Derived from a Reactome EntityWithAccessionedSequence. This is a protein
- NS2 mRNA [cytosol] [cytosol]: symbol species_192996. Derived from a Reactome EntityWithAccessionedSequence. This is a protein
- Initiated vRNA-cRNA Complex [nucleoplasm] [nucleoplasm]: symbol species_192901. Derived from a Reactome Complex. Here is Reactomes nested structure for this complex: (P03431, P03428, P03433, 24xP03466, AF389118, AF389122, AF389120, AF389117, AF389119, AF389115, AF389116, AF389121). Reactome uses a nested structure for complexes, which cannot be fully represented in SBML Level 3 Version 1 core vRNA bound by NP and trimeric polymerase, capable of complementary RNA synthesis.
- cRNP [nucleoplasm] [nucleoplasm]: symbol species_192682. Derived from a Reactome Complex. Here is Reactomes nested structure for this complex: (24xP03466). Reactome uses a nested structure for complexes, which cannot be fully represented in SBML Level 3 Version 1 core Extended cRNA complexed with viral NP and trimeric polymerase.
- vRNA (genomic) [nucleoplasm] [nucleoplasm]: symbol species_192849. Derived from a Reactome DefinedSet. This is a list of alternative entities, any of which can perform the given function
- IPO5 [nucleoplasm] [nucleoplasm]: symbol species_192675. Derived from a Reactome EntityWithAccessionedSequence. This is a protein
- HSP90AA1 [cytosol] [cytosol]: symbol species_192864. Derived from a Reactome EntityWithAccessionedSequence. This is a protein
- Initiated cRNA-vRNA Complex [nucleoplasm] [nucleoplasm]: symbol species_192650. Derived from a Reactome Complex. Here is Reactomes nested structure for this complex: (P03431, P03428, P03433, 24xP03466). Reactome uses a nested structure for complexes, which cannot be fully represented in SBML Level 3 Version 1 core cRNA bound by NP and trimeric polymerase, capable of vRNA synthesis from the cRNA template.
- Influenza cRNA (complete) [nucleoplasm] [nucleoplasm]: symbol species_192638. Derived from a Reactome OtherEntity. Entities that we are unable or unwilling to describe in chemical detail and cannot be put in any other class. Can be used to represent complex structures in the cell that take part in a reaction but which we cannot or do not want to define molecularly, e.g. cell membrane, Holliday structure
- Influenza A dsRNA intermediate form [cytosol] [cytosol]: symbol species_6790580. Derived from a Reactome GenomeEncodedEntity. A peptide or polynucleotide whose sequence is unknown and thus cannot be linked to external sequence databases or used for orthology inference
- NS1 dimer [cytosol] [cytosol]: symbol species_169143. Derived from a Reactome Complex. Here is Reactomes nested structure for this complex: (2xP03496). Reactome uses a nested structure for complexes, which cannot be fully represented in SBML Level 3 Version 1 core
- NS1:viral dsRNA Complex [cytosol] [cytosol]: symbol species_169075. Derived from a Reactome Complex. Here is Reactomes nested structure for this complex: (2xP03496). Reactome uses a nested structure for complexes, which cannot be fully represented in SBML Level 3 Version 1 core
- PABPN1 [nucleoplasm] [nucleoplasm]: symbol species_72008. Derived from a Reactome EntityWithAccessionedSequence. This is a protein
- NS1 Homodimer [nucleoplasm] [nucleoplasm]: symbol species_169145. Derived from a Reactome Complex. Here is Reactomes nested structure for this complex: (2xP03496). Reactome uses a nested structure for complexes, which cannot be fully represented in SBML Level 3 Version 1 core
- NS1:PAB II Complex [nucleoplasm] [nucleoplasm]: symbol species_169102. Derived from a Reactome Complex. Here is Reactomes nested structure for this complex: (Q86U42, 2xP03496). Reactome uses a nested structure for complexes, which cannot be fully represented in SBML Level 3 Version 1 core
- CPSF4 [nucleoplasm] [nucleoplasm]: symbol species_169104. Derived from a Reactome EntityWithAccessionedSequence. This is a protein
- CPSF:NS1 Complex [nucleoplasm] [nucleoplasm]: symbol species_169074. Derived from a Reactome Complex. Here is Reactomes nested structure for this complex: (O95639, 2xP03496). Reactome uses a nested structure for complexes, which cannot be fully represented in SBML Level 3 Version 1 core
- EIF2AK2 [cytosol] [cytosol]: symbol species_168699. Derived from a Reactome EntityWithAccessionedSequence. This is a protein
- NS1 Homodimer:PKR Complex [cytosol] [cytosol]: symbol species_169142. Derived from a Reactome Complex. Here is Reactomes nested structure for this complex: (2xP03496, P19525). Reactome uses a nested structure for complexes, which cannot be fully represented in SBML Level 3 Version 1 core
- Importin [cytosol] [cytosol]: symbol species_1176060. Derived from a Reactome DefinedSet. This is a list of alternative entities, any of which can perform the given function
- NS1 homodimer:Importin [nucleoplasm] [nucleoplasm]: symbol species_1176067. Derived from a Reactome Complex. Here is Reactomes nested structure for this complex: (P52294, O15131, O00629, O00505, P52292, A9QM74, Q14974, 2xP03496). Reactome uses a nested structure for complexes, which cannot be fully represented in SBML Level 3 Version 1 core
- ISGylated NS1 [cytosol] [cytosol]: symbol species_1169392. Derived from a Reactome Complex. Here is Reactomes nested structure for this complex: (2xP03496, P05161). Reactome uses a nested structure for complexes, which cannot be fully represented in SBML Level 3 Version 1 core
- Importin [nucleoplasm] [nucleoplasm]: symbol species_1176073. Derived from a Reactome DefinedSet. This is a list of alternative entities, any of which can perform the given function
- NA [extracellular region] [extracellular region]: symbol species_195915. Derived from a Reactome EntityWithAccessionedSequence. This is a protein
- Large latent complex of TGFB1 [plasma membrane] [plasma membrane]: symbol species_6791037. Derived from a Reactome Complex. Here is Reactomes nested structure for this complex: (2xP01137). Reactome uses a nested structure for complexes, which cannot be fully represented in SBML Level 3 Version 1 core
- Dimeric TGFB1 [extracellular region] [extracellular region]: symbol species_170852. Derived from a Reactome Complex. Here is Reactomes nested structure for this complex: (2xP01137). Reactome uses a nested structure for complexes, which cannot be fully represented in SBML Level 3 Version 1 core
- SLC25A6 [mitochondrial inner membrane] [mitochondrial inner membrane]: symbol species_49745. Derived from a Reactome EntityWithAccessionedSequence. This is a protein
- PB1-F2 [mitochondrial intermembrane space] [mitochondrial intermembrane space]: symbol species_5146789. Derived from a Reactome EntityWithAccessionedSequence. This is a protein
- PB1-F2: ANT 3 Complex [mitochondrial inner membrane] [mitochondrial inner membrane]: symbol species_169235. Derived from a Reactome Complex. Here is Reactomes nested structure for this complex: (P12236, P0C0U1). Reactome uses a nested structure for complexes, which cannot be fully represented in SBML Level 3 Version 1 core
- Influenza A Viral Particle Docked At The Endocytic Vesicle Membrane [endocytic vesicle membrane] [endocytic vesicle membrane]: symbol species_189138. Derived from a Reactome Complex. Here is Reactomes nested structure for this complex: (3000xP03485, 240xP06821, 400xP03468, 1500xP03452, 165xP03508, 45xP03431, AF389115, AF389116, 45xP03428, 1000xP03466, AF389117, AF389118, 45xP03433, AF389119, AF389121, AF389122, AF389120). Reactome uses a nested structure for complexes, which cannot be fully represented in SBML Level 3 Version 1 core
- Influenza A Viral Particle Docked At The Endocytic Vesicle Membrane With An Open Pore [endocytic vesicle membrane] [endocytic vesicle membrane]: symbol species_189181. Derived from a Reactome Complex. Here is Reactomes nested structure for this complex: (3000xP03485, 165xP03508, 240xP06821, 400xP03468, 1500xP03452, 45xP03431, AF389115, AF389116, 45xP03428, 1000xP03466, AF389117, AF389118, 45xP03433, AF389119, AF389121, AF389122, AF389120). Reactome uses a nested structure for complexes, which cannot be fully represented in SBML Level 3 Version 1 core
- Influenza A Viral Particle With A Fusion Competent HA2 [endosome lumen] [endosome lumen]: symbol species_189182. Derived from a Reactome Complex. Here is Reactomes nested structure for this complex: (3000xP03485, 240xP06821, 400xP03468, 1500xP03452, 165xP03508, 45xP03431, AF389115, AF389116, 45xP03428, 1000xP03466, AF389117, AF389118, 45xP03433, AF389119, AF389121, AF389122, AF389120). Reactome uses a nested structure for complexes, which cannot be fully represented in SBML Level 3 Version 1 core
- Acidified Influenza A Viral Particle Docked At The Endocytic Vesicle Membrane With An Open Pore [endocytic vesicle membrane] [endocytic vesicle membrane]: symbol species_189177. Derived from a Reactome Complex. Here is Reactomes nested structure for this complex: (3000xP03485, 15378, 165xP03508, 240xP06821, 400xP03468, 1500xP03452, 45xP03431, AF389115, AF389116, 45xP03428, 1000xP03466, AF389117, AF389118, 45xP03433, AF389119, AF389121, AF389122, AF389120). Reactome uses a nested structure for complexes, which cannot be fully represented in SBML Level 3 Version 1 core
- M1 [endocytic vesicle membrane] [endocytic vesicle membrane]: symbol species_189168. Derived from a Reactome EntityWithAccessionedSequence. This is a protein
- Ribonucleoprotein (RNP) Complex [cytosol] [cytosol]: symbol species_188849. Derived from a Reactome Complex. Here is Reactomes nested structure for this complex: (AF389119, 1000xP03466, AF389115, 45xP03431, 45xP03428, AF389122, AF389118, AF389117, AF389120, 45xP03433, AF389116, AF389121). Reactome uses a nested structure for complexes, which cannot be fully represented in SBML Level 3 Version 1 core
- Influenza A Viral Envelope Inserted Into The Endocytic Vesicle Membrane [endocytic vesicle membrane] [endocytic vesicle membrane]: symbol species_189157. Derived from a Reactome Complex. Here is Reactomes nested structure for this complex: (240xP06821, 400xP03468, 1500xP03452). Reactome uses a nested structure for complexes, which cannot be fully represented in SBML Level 3 Version 1 core
- H+ [cytosol] [cytosol]: symbol species_70106. Derived from a Reactome SimpleEntity. This is a small compound
- NEP/NS2 [endocytic vesicle membrane] [endocytic vesicle membrane]: symbol species_189148. Derived from a Reactome EntityWithAccessionedSequence. This is a protein
- H+ [endosome lumen] [endosome lumen]: symbol species_74722. Derived from a Reactome SimpleEntity. This is a small compound
- RNP:Karyopherin alpha:Karyopherin beta complex [cytosol] [cytosol]: symbol species_188853. Derived from a Reactome Complex. Here is Reactomes nested structure for this complex: (AF389119, 1000xP03466, AF389115, 45xP03431, 45xP03428, AF389122, AF389118, AF389117, AF389120, 45xP03433, AF389116, AF389121, P52294, Q14974). Reactome uses a nested structure for complexes, which cannot be fully represented in SBML Level 3 Version 1 core
- RNP:Karyopherin alpha:Karyopherin beta complex [nucleoplasm] [nucleoplasm]: symbol species_188844. Derived from a Reactome Complex. Here is Reactomes nested structure for this complex: (Q14974, P52294, AF389118, 1000xP03466, AF389122, AF389120, AF389117, AF389119, 45xP03431, AF389115, AF389116, 45xP03428, AF389121, 45xP03433). Reactome uses a nested structure for complexes, which cannot be fully represented in SBML Level 3 Version 1 core
- KPNA1 [nucleoplasm] [nucleoplasm]: symbol species_188865. Derived from a Reactome EntityWithAccessionedSequence. This is a protein
- KPNB1 [nucleoplasm] [nucleoplasm]: symbol species_180714. Derived from a Reactome EntityWithAccessionedSequence. This is a protein
- Ribonucleoprotein (RNP) Complex [nucleoplasm] [nucleoplasm]: symbol species_188846. Derived from a Reactome Complex. Here is Reactomes nested structure for this complex: (AF389118, 1000xP03466, AF389122, AF389120, AF389117, AF389119, 45xP03431, AF389115, AF389116, 45xP03428, AF389121, 45xP03433). Reactome uses a nested structure for complexes, which cannot be fully represented in SBML Level 3 Version 1 core
- KPNA1 [cytosol] [cytosol]: symbol species_180612. Derived from a Reactome EntityWithAccessionedSequence. This is a protein
- RNP Complex:Karyopherin alpha [cytosol] [cytosol]: symbol species_188871. Derived from a Reactome Complex. Here is Reactomes nested structure for this complex: (AF389119, 1000xP03466, AF389115, 45xP03431, 45xP03428, AF389122, AF389118, AF389117, AF389120, 45xP03433, AF389116, AF389121, P52294). Reactome uses a nested structure for complexes, which cannot be fully represented in SBML Level 3 Version 1 core
- KPNB1 [cytosol] [cytosol]: symbol species_180733. Derived from a Reactome EntityWithAccessionedSequence. This is a protein
- Sialic Acid Bound Influenza A Viral Particle [plasma membrane] [plasma membrane]: symbol species_195945. Derived from a Reactome Complex. Here is Reactomes nested structure for this complex: (1000xP03466, AF389122, AF389116, 1500xP03452, AF389115, AF389119, 165xP03508, 240xP06821, AF389118, 45xP03428, 400xP03468, AF389117, 45xP03433, 3000xP03485, 45xP03431, AF389121, AF389120, 26667). Reactome uses a nested structure for complexes, which cannot be fully represented in SBML Level 3 Version 1 core
- Influenza A Viral Particle [extracellular region] [extracellular region]: symbol species_195941. Derived from a Reactome Complex. Here is Reactomes nested structure for this complex: (1000xP03466, AF389122, 45xP03428, AF389116, 45xP03433, AF389117, AF389115, AF389119, 45xP03431, AF389118, AF389121, AF389120, 3000xP03485, 165xP03508, 400xP03468, 1500xP03452, 240xP06821). Reactome uses a nested structure for complexes, which cannot be fully represented in SBML Level 3 Version 1 core